Hydroperoxyoctadecenoates

SwissLipids class SLM:000508844.
Parent class: Octadecanoid derivatives
ChEBI: CHEBI:133557
Lipid structures in the class: 2